CTP biosynthesis via salvage pathway in Streptococcus pyogenes serotype M6 (strain ATCC BAA-946 / MGAS10394)

Class: Pyrimidine metabolism

Sub-pathway: CTP from cytidine
Step 1 of 3: Uridine kinase, gene udk (M6_Spy1090), UniProt Q5XBI8, EC 2.7.1.48
  uridine + ATP = UMP + ADP + H(+) [RHEA:16825]
  cytidine + ATP = CMP + ADP + H(+) [RHEA:24674]
  Location: Cytoplasm
  Evidence for the pathway: by sequence model
